(Glc)2 (LAra)1 (LRha)1
KEGG glycan G07781

Properties:
Mass: 620.6
Composition: (Glc)2 (LAra)1 (LRha)1

Cross-references:
CCSD
GlyTouCan: G51603YK
JCGGDB: JCGG-STR013465
